Source: MetaCyc pathway diagram

Processes:
1. NAD+ + H2O + vanillin => NADH + vanillate + 2 H+
   catalysed by: Vdh; BzaA; DesV; LigV
2. O2 + H+ + vanillate + NADH => H2O + NAD+ + formaldehyde + protocatechuate
   catalysed by: vanillate monooxygenase (VanB, VanA)

Pathway name: vanillin and vanillate degradation II

Identifier: PWY-7098
